Pathway figure: Rab27A promotes ROS production and apoptosis via suppressing miR‐124‐3p and increasing STAT3/RelA pathway in inflammatory colonic cells
Paper: Rab27A promotes cellular apoptosis and ROS production by regulating the miRNA‐124‐3p/STAT3/RelA signalling pathway in ulcerative colitis. Yang Luo, et al. J Cell Mol Med. 2020 Oct;24(19):11330-11342. PMC7576264, FIGURE 9
Possible Homo sapiens genes, matched automatically to the figure's text: RAB27A, STAT3, RELA
